1 reaction in ModelSEED biochemistry, ordered through shared intermediates.

1. rxn01021 | Methylthioadenosine methylthioribohydrolase | H2O + 5-Methylthioadenosine <=> Adenine + 5-Methylthio-D-ribose | EC 3.2.2.16, 3.2.2.9; dG'0 -0.5 +/- 0.6 kcal/mol (eQuilibrator)

These steps belong to the MetaCyc pathway S-methyl-5'-thioadenosine degradation IV.
Classes: S-methyl-5'-thioadenosine Degradation; L-methionine Salvage; L-methionine Biosynthesis; Nucleoside and Nucleotide Degradation; Proteinogenic Amino Acid Biosynthesis; Amino Acid Biosynthesis; Degradation/Utilization/Assimilation
Contained in: S-methyl-5'-thioadenosine degradation I; L-methionine salvage cycle II (plants); L-methionine salvage cycle I (bacteria and plants)